Reaction: NADH + Hydrogenobyrinate diamide + ATP + Co(2+) + H2O = ADP + Cob(II)yrinate diamide + NAD(+) + phosphate
Not balanced or not checked.

The same reaction in each source database:
- ModelSEED: H2O + ATP + NADH + Co2+ + Hydrogenobyrinate diamide = NAD + ADP + Phosphate + 6 H+ + Cob(II)yrinate diamide

Names: hydrogenobyrinic acid a,c-diamide cobaltochelatase; HGBAMCOC

Source identifiers: ModelSEED rxn13839
MetaNetX MNXR142556
